Progesterone Receptor Membrane-associated Component 2 (PGRMC2)
Organism: Homo sapiens
Source: TCDB, family

Members (2):
1. PGRMC1, PGRMC2